A drug

Properties:
- Formula: C14H10MgO6. 4H2O
- Exact mass: 370.0750
- Mol weight: 370.59

Efficacy:
- Analgesic, Antipyretic, Antirheumatic, COX inhibitor

Targets:
- PTGS1 (COX1)
- PTGS2 (COX2)

Pathways of the targets:
- Arachidonic acid metabolism (hsa00590)

Class:
- Anti-inflammatory
- DG01504  Nonsteroidal anti-inflammatory drug (NSAID)
- DG01909  Anti-inflammatory drug, salicylic acid derivatives

The drug described above: Magnesium salicylate (USP)
KEGG drug D00827
Also called: Magnesium salicylate tetrahydrate; Magan (TN)

Classification:
- Drug groups > Anti-inflammatory > DG01504  Nonsteroidal anti-inflammatory drug (NSAID) > DG01909  Anti-inflammatory drug, salicylic acid derivatives
- Target-based classification of drugs > Enzymes > Oxidoreductases (EC1) > Prostaglandin synthase > PTGS1 (COX1)
- Target-based classification of drugs > Enzymes > Oxidoreductases (EC1) > Prostaglandin synthase > PTGS2 (COX2)

Comment:
- Salicylic acid derivative

Cross-references:
- CAS: 18917-95-8
- PubChem: 7847892
